Reaction: ACYL-SN-GLYCEROL-3P + ACP = sn-glycerol 3-phosphate + Acyl-[acyl-carrier protein]
Not balanced or not checked.
Compounds:
- ACYL-SN-GLYCEROL-3P (MNXM491067; seedM:cpd22235), C4H6O7P*, charge -2, SMILES [*]C(=O)OC[C@@H](O)COP(=O)([O-])[O-]
- ACP (MNXM740696; seedM:cpd11493)
- sn-glycerol 3-phosphate (MNXM66; chebi:57597), C3H7O6P, charge -2, SMILES O=P([O-])([O-])OC[C@H](O)CO
- Acyl-[acyl-carrier protein] (MNXM729096; seedM:cpd11628)

The same reaction in each source database:
- ModelSEED: Glycerol-3-phosphate + Acyl-[acyl-carrier protein] = ACP + ACYL-SN-GLYCEROL-3P

Names: acyl-ACP:sn-glycerol-3-phosphate 1-O-acyltransferase; Glycerol-3-phosphate O-acyltransferase; RXN-10462.c; RXN-10462.p; RXN-10462.d; RXN-10462.m; RXN-10462.r; GLYCEROL-3-P-ACYLTRANSFER-RXN.v; RXN-10462.e; glycerol-3-phosphate 1-O-acyltransferase
EC numbers: 2.3.1.15 (glycerol-3-phosphate 1-O-acyltransferase)
Source identifiers: ModelSEED rxn20934, ModelSEED rxn20935, ModelSEED rxn27901, ModelSEED rxn27902, ModelSEED rxn27903, ModelSEED rxn37683, ModelSEED rxn38288
MetaNetX MNXR175774
